Complement in disease: a defence system turning offensive
Complement in disease: a defence system turning offensive. Daniel Ricklin, et al. Nat Rev Nephrol. ;12(7):383-401. PMC4974115, F1

When complement encounters a foreign cell, the recognition molecules C1q, mannose-binding lectin (MBL), ficolins, and collectin-11 sense antibody clusters or pathogen-associated molecular patterns (PAMPs) and activate associated serine proteases (C1r, C1s or MBL-associated serine proteases (MASPs)) that cleave C4 and C2 to form the C3 convertase (C4b2b) of the classical pathway (CP) and lectin pathway (LP) on the triggering cell. In addition, tick-over or surface interactions of C3 with certain cell surfaces leads to C3 hydrolysis and generation of initial alternative pathway (AP) C3 convertases. All C3 convertases cleave C3 into the anaphylatoxin C3a and C3b, the latter of which is deposited on activating surfaces (opsonization). Factor B (FB) binds to C3b and gets activated by Factor D (FD) to form the final AP convertases (C3bBb), which activate more C3 to C3b and fuel an amplification loop. Increasing densities of C3b deposition favour the generation of C5 convertases, which activate C5 to release the anaphylatoxin C5a and C5b, which, after tiered interactions with C6–C9 and membrane insertion, in turn forms membrane attack complexes (MACs), which leads to lysis, damage, or activation of target cells. The released anaphylatoxins act as immune mediators and, particularly in the case of C5a, attract and prime immune cells. Interaction of the C3b opsonin and its degradation products iC3b and C3dg with complement receptors (CRs) mediates cell adhesion (via CR1 (also known as CD35)) and/or phagocytic uptake (via CR3, CR4, and CRIg). Concurrently, iC3b and C3dg modulate adaptive immune responses by binding to CR2 on the B cell co receptor, thereby lowering the threshold of B cell stimulation. Properdin (FP) stabilizes the C3 and C5 convertases and increases complement-mediated opsonization and effector generation. On healthy cells, complement activation is tightly controlled. C1 esterase inhibitor (C1-INH), MAP1 and sMAP regulate the activity of recognition complexes, whereas soluble C4b-binding protein (C4BP) and factor H (FH) — which recognize self-surface patterns such as heparin and sialic acid, and bind to host cells — or membrane-bound regulators of complement activation (RCA) proteins (CD35, CD46 and CD55) control convertase activity by accelerating convertase decay and/or act as cofactors for the factor I (FI)-mediated degradation of C3b and C4b. Finally, CD59, clusterin (clu) and vitronectin (vtn) prevent formation of MAC. ‘Silent’ removal of damaged and apoptotic cells, debris, and immune complexes is achieved through the sensing of damage-associated molecular patterns (DAMPs), either directly by complement recognition complexes or mediated by modulators such as pentraxins (for example, PTX3). Controlled activation of complement occurs with limited deposition of opsonins that facilitate phagocytic clearance. In addition to C3b/iC3b/C3dg, C1q also contributes to clearance by binding to C1q receptors (gC1qR and cC1qR). CA, cofactor activity; CRIg, CR of the immunoglobulin superfamily; DAA, decay acceleration activity; FcγR, Fcγ receptor.

Automatic matches of the figure's words to Homo sapiens gene names (unchecked): C3, C5AR1, CR1, C4B, CP, C1S, BCR, CD81, CD19, PTX3, CD59, CR2, VTN, CLU, CD46, CD55, FH
